Cdk4 inhibitor III
Type: synthetic organic

Targets:
1. cyclin dependent kinase 2 [CDK2] (inhibitor, inhibition; pIC50 6.7; human; PMID 10743948)
2. cyclin dependent kinase 4 [CDK4] (inhibitor, inhibition; pIC50 8.2; human; PMID 10743948)
3. lysine methyltransferase 5A [KMT5A] (inhibitor, inhibition; pIC50 6.3; human; PMID 25137013)